ITGA2 (integrin, alpha 2 (CD49B, alpha 2 subunit of VLA-2 receptor))
Signalling relations curated in SPIKE. Organism: Homo sapiens.

Member of: Alpha 2 Beta 1 Integrin (complex); Integrin, alpha/beta1 (complex); Integrins, alpha (family)
Interacts with: COL1A2 [PMID 17485091]; WASL (IP) [PMID 16582881]; COL8A1 (IP) [PMID 16713569]; ITGB1 (Y2H) [PMID 14681217, 17145710]; ITGA2 [PMID 14681217]; ITGA2 [PMID 14681217]; PDIA3 (IP) [PMID 17170699]; CIB1 (IP) [PMID 16582881]